Organism: Escherichia coli K-12 MG1655
Source: RegulonDB 14.5 (part 2 of 2)
Regulator type: transcription factor
Targets: 324 genes (202 activated, 105 repressed, 17 both)
Site symmetry: inverted-repeat
Sequences: binding site in capitals, flanks in lower case

Regulated transcription units and genes:
- cydAB (promoter cydAp2, sigma70): cydA, cytochrome bd-I subunit 1; cydB, cytochrome bd-I subunit 2
    activator, site tttgtaggaaTTGATATTTATCAAtgtataagtc at -167.5 from the transcription start; confirmed evidence (automated inference based on similarity to consensus sequences; binding of purified proteins; gene expression analysis; chip-seq evidence used in manual assertion). PMID 10998176, 12754220, 16140031, 8824175, 23818864
    repressor, site aagagataaaTTGTTCTCGATCAAattggctgaa at -115.5 from the transcription start; confirmed evidence (binding of purified proteins; a person inferred or reviewed a computer inference of sequence function based on similarity to a consensus sequence.; gene expression analysis; chip-seq evidence used in manual assertion). PMID 10998176, 12754220, 16140031, 23818864, 8824175, 2172211
- hypBCDE-fhlA (promoter hypBp): hypB, hydrogenase isoenzymes Ni(2+) incorporation protein HypB; hypC, hydrogenase maturation factor HypC; hypD, Fe-(CN)2CO cofactor assembly scaffold protein HypD; hypE, carbamoyl dehydratase HypE; fhlA, DNA-binding transcriptional activator FhlA
    activator, site ggcactggaaTTGATCGAACAGCAggccgcaaaa at -149.5 from the transcription start; strong evidence (binding of purified proteins; gene expression analysis; chip-seq evidence used in manual assertion). PMID 14612240, 23818864
    activator, site gccttttgttTTGATCTGGTTTGCcgcggcagcg at -43.5 from the transcription start; strong evidence (binding of purified proteins; binding of cellular extracts; gene expression analysis). PMID 14612240
- pdhR-aceEF-lpdA (promoter pdhRp, sigma70): pdhR, DNA-binding transcriptional dual regulator PdhR; aceE, pyruvate dehydrogenase E1 component; aceF, pyruvate dehydrogenase E2 subunit; lpd, lipoamide dehydrogenase
    activator, site gcacagtttcATGATTTCAATCAAaacctgtatg at -50.5 from the transcription start; strong evidence (binding of cellular extracts; automated inference based on similarity to consensus sequences; gene expression analysis; chip-seq evidence used in manual assertion). PMID 12754220, 16377617, 8057842, 23818864
    repressor, site gcacagtttcATGATTTCAATCAAaacctgtatg at -50.5 from the transcription start; strong evidence (binding of cellular extracts; automated inference based on similarity to consensus sequences; gene expression analysis; chip-seq evidence used in manual assertion). PMID 12754220, 16377617, 8057842, 23818864
- tpx (promoter tpxp, sigma70): tpx, lipid hydroperoxide peroxidase
    repressor, site tgctgtgttaTTGACAGTTAGCATaaactaggtg at -18.5 from the transcription start; weak evidence (a person inferred or reviewed a computer inference of sequence function based on similarity to a consensus sequence.; gene expression analysis). PMID 10794600
- caiF (promoter caiFp, sigma70): caiF, DNA-binding transcriptional activator CaiF
    activator, site atcgatatttTTGATGACATAAGCaggatttagc at -55.5 from the transcription start; strong evidence (binding of cellular extracts; gene expression analysis; chip-seq evidence used in manual assertion). PMID 8631699, 23818864
- fixABCX (promoter fixAp, sigma70): fixA, putative electron transfer flavoprotein FixA; fixB, putative electron transfer flavoprotein FixB; fixC, putative oxidoreductase FixC; fixX, putative ferredoxin FixX
    activator, site cgttttttcgTTAATTTTGATTAAtaatcagttt at -197.5 from the transcription start; weak evidence (automated inference based on similarity to consensus sequences; gene expression analysis). PMID 12754220, 16377617
- arcA (promoter arcAp3, sigma70): arcA, DNA-binding transcriptional dual regulator ArcA
    repressor, site acaattgaacTTGATATATGTCAAcgaagcgtag at -55.5 from the transcription start; strong evidence (a person inferred or reviewed a computer inference of sequence function based on similarity to a consensus sequence.; gene expression analysis; chip-seq evidence used in manual assertion). PMID 21272324, 8022271, 23818864
- focA-pflB (promoter focAp1, sigma70): focA, formate channel FocA; pflB, pyruvate formate-lyase
    activator, site caggcgagatATGATCTATATCAAtttctcatct at -40.5 from the transcription start; confirmed evidence (site mutation; a person inferred or reviewed a computer inference of sequence function based on similarity to a consensus sequence.; binding of cellular extracts; gene expression analysis; chip-seq evidence used in manual assertion). PMID 7665524, 23818864, 1592804, 2651404, 7934836, 8376324, 8709852, 9157253
- focA-pflB (promoter focAp3, sigma70): focA, formate channel FocA; pflB, pyruvate formate-lyase
    activator, site gcattctgggCAAAATAAAATCAAatagcctacg at -58.5 from the transcription start; strong evidence (site mutation; binding of cellular extracts; gene expression analysis). PMID 7665524, 15988767, 1592804, 2651404, 7934836, 8376324, 9157253
- gltBDF (promoter gltBp, sigma70): gltB, glutamate synthase subunit GltB; gltD, glutamate synthase subunit GltD; gltF, periplasmic protein GltF
    repressor, site agcttgccatTTGACCTGTATCAGctttcccgat at -26.5 from the transcription start; strong evidence (automated inference based on similarity to consensus sequences; gene expression analysis; chip-seq evidence used in manual assertion). PMID 16377617, 21272324, 23818864
- moeAB (promoter moeAp, sigma70): moeA, molybdopterin molybdotransferase; moeB, molybdopterin synthase adenylyltransferase
    repressor, site caggagtgttTTCATGGAATTTACcaccggattg at 34.5 from the transcription start; strong evidence (binding of purified proteins; gene expression analysis). PMID 11357510, 38193660
- narXL (promoter narXp, sigma70): narX, sensor histidine kinase NarX; narL, DNA-binding transcriptional dual regulator NarL
    repressor, site tatctatcatTGATATTTATCATTacccatagtg at -75.0 from the transcription start; strong evidence (a person inferred or reviewed a computer inference of sequence function based on similarity to a consensus sequence.; binding of purified proteins; chip-seq evidence used in manual assertion). PMID 8119409, 23818864
    repressor, site aatttgatgtAAATCAAACGATAAgataacttta at -106.5 from the transcription start; weak evidence (automated inference based on sequence pattern discovery; high-throughput chip-chip evidence; a person inferred or reviewed a computer inference of sequence function based on similarity to a consensus sequence.; binding of cellular extracts; chip-seq evidence used in manual assertion). PMID 2657652, 8119409, 23818864, 24699140
    repressor, site ccattccagaATGTATCGTCACATtcattaaggt at 107.5 from the transcription start; weak evidence (a person inferred or reviewed a computer inference of sequence function based on similarity to a consensus sequence.; binding of cellular extracts). PMID 8119409
- ccp (promoter ccpp, sigma70): ccp, cytochrome c peroxidase
    activator, site atgtaattgaTTGATTCCTATCAAaaagcgtatc at -41.5 from the transcription start; strong evidence (automated inference based on similarity to consensus sequences; binding of purified proteins). PMID 17464064
- cadC (promoter cadCp, sigma70): cadC, DNA-binding transcriptional activator CadC
    activator, site atgatgaattTTGATGGTAAGGAAtattacttct at -156.5 from the transcription start; weak evidence (automated inference based on similarity to consensus sequences; gene expression analysis). PMID 16377617
- cydAB (promoter cydAp1, sigma70): cydA, cytochrome bd-I subunit 1; cydB, cytochrome bd-I subunit 2
    repressor, site tttgtaggaaTTGATATTTATCAAtgtataagtc at -53.5 from the transcription start; confirmed evidence (automated inference based on similarity to consensus sequences; binding of purified proteins; gene expression analysis; chip-seq evidence used in manual assertion). PMID 10998176, 12754220, 16140031, 8824175, 1315704, 1851949, 9302022, 23818864
    repressor, site aagagataaaTTGTTCTCGATCAAattggctgaa at -1.5 from the transcription start; confirmed evidence (binding of purified proteins; a person inferred or reviewed a computer inference of sequence function based on similarity to a consensus sequence.; gene expression analysis; chip-seq evidence used in manual assertion). PMID 10998176, 12754220, 16140031, 8824175, 1315704, 9302022, 23818864, 2172211
- sodA (promoter sodAp, sigma70): sodA, superoxide dismutase (Mn)
    repressor, site aagtacggcaTTGATAATCATTTTcaatatcatt at -37.5 from the transcription start; weak evidence (binding of cellular extracts; gene expression analysis). PMID 1565612, 21272324, 8132465
- ansB (promoter ansBp2, sigma70): ansB, L-asparaginase 2
    activator, site acgttgtaaaTTGTTTAACGTCAAatttcccata at -41.5 from the transcription start; strong evidence (binding of cellular extracts; site mutation). PMID 8412660
- dppABCDF (promoter dppAp, sigma70): dppA, dipeptide ABC transporter periplasmic binding protein; dppB, dipeptide ABC transporter membrane subunit DppB; dppC, dipeptide ABC transporter membrane subunit DppC; dppD, dipeptide ABC transporter ATP binding subunit DppD; dppF, dipeptide ABC transporter ATP binding subunit DppF
    repressor, site tcaccaaatgTTGCTAAATATTAAgctgattgtt at -162.5 from the transcription start; weak evidence (automated inference based on similarity to consensus sequences; gene expression analysis). PMID 16377617
- nuoABCEFGHIJKLMN (promoter nuoAp2, sigma70): nuoA, NADH:quinone oxidoreductase subunit A; nuoB, NADH:quinone oxidoreductase subunit B; nuoC, NADH:quinone oxidoreductase subunit CD; nuoE, NADH:quinone oxidoreductase subunit E; nuoF, NADH:quinone oxidoreductase subunit F; nuoG, NADH:quinone oxidoreductase subunit G; nuoH, NADH:quinone oxidoreductase subunit H; nuoI, NADH:quinone oxidoreductase subunit I; nuoJ, NADH:quinone oxidoreductase subunit J; nuoK, NADH:quinone oxidoreductase subunit K; nuoL, NADH:quinone oxidoreductase subunit L; nuoM, NADH:quinone oxidoreductase subunit M; nuoN, NADH:quinone oxidoreductase subunit N
    repressor, site gaaaggagtaAAAAACCACATCAAttagctgtat at -40.5 from the transcription start; strong evidence (binding of cellular extracts; site mutation; gene expression analysis). PMID 12754220, 21272324, 7565112
- caiTABCDE (promoter caiTp, sigma70): caiT, L-carnitine:γ-butyrobetaine antiporter; caiA, crotonobetainyl-CoA reductase; caiB, γ-butyrobetainyl-CoA:carnitine CoA transferase; caiC, carnitine—CoA ligase; caiD, crotonobetainyl-CoA hydratase; caiE, putative transferase CaiE
    activator, site aaactgattaTTAATCAAAATTAAcgaaaaaacg at -90.5 from the transcription start; weak evidence (automated inference based on similarity to consensus sequences; gene expression analysis). PMID 12754220, 16377617
    activator, site aaacaaaaatGTGATACCAATCACagaatacagc at -41.5 from the transcription start; weak evidence (automated inference based on similarity to consensus sequences; gene expression analysis). PMID 12754220, 16377617
- tdcABCDEFG (promoter tdcAp): tdcA, DNA-binding transcriptional activator TdcA; tdcB, catabolic threonine dehydratase; tdcC, threonine/serine:H+ symporter TdcC; tdcD, propionate kinase; tdcE, 2-oxobutanoate formate-lyase/pyruvate formate-lyase 4; tdcF, putative enamine/imine deaminase; tdcG, L-serine deaminase III
    activator, site gtcattttttTTGACAAAAATCAGggtttatgct at -148.5 from the transcription start; weak evidence (automated inference based on similarity to consensus sequences; gene expression analysis). PMID 16377617
    activator, site actttaacttGTTGATATTTAAAGgtatttaatt at -105.5 from the transcription start; weak evidence (automated inference based on similarity to consensus sequences; gene expression analysis). PMID 16377617
- gcvTHP (promoter gcvTp, sigma70): gcvT, aminomethyltransferase; gcvH, glycine cleavage system H protein; gcvP, glycine decarboxylase
    activator; weak evidence (automated inference based on similarity to consensus sequences; gene expression analysis). PMID 12754220
- fdhF (promoter fdhFp, sigma54): fdhF, formate dehydrogenase H
    activator; weak evidence (gene expression analysis). PMID 12754220
- fdnGHI (promoter fdnGp, sigma70): fdnG, formate dehydrogenase N subunit α; fdnH, formate dehydrogenase N subunit β; fdnI, formate dehydrogenase N subunit γ
    activator, site tctaccgctaTTGAGGTAGGTCAAtttgcgaagg at -97.5 from the transcription start; confirmed evidence (a person inferred or reviewed a computer inference of sequence function based on similarity to a consensus sequence.; site mutation; gene expression analysis; chip-seq evidence used in manual assertion). PMID 1629153, 23818864
    activator, site gatgttctttTTGATTTCGCGCAAaaagattcag at -42.5 from the transcription start; confirmed evidence (a person inferred or reviewed a computer inference of sequence function based on similarity to a consensus sequence.; site mutation; gene expression analysis; chip-seq evidence used in manual assertion). PMID 1629153, 23818864, 1957353
    repressor, site tctaccgctaTTGAGGTAGGTCAAtttgcgaagg at -97.5 from the transcription start; confirmed evidence (a person inferred or reviewed a computer inference of sequence function based on similarity to a consensus sequence.; site mutation; gene expression analysis; chip-seq evidence used in manual assertion). PMID 1629153, 23818864
- ndh (promoter ndhp, sigma70): ndh, NADH:quinone oxidoreductase II
    repressor, site gcaacaaaacTTGATTAACATCAAttttggtatg at -50.5 from the transcription start; confirmed evidence (site mutation; binding of cellular extracts; gene expression analysis; chip-seq evidence used in manual assertion). PMID 12754220, 14766919, 21272324, 23818864, 8065261
    repressor, site actctgttttTTGATCTCACCCGGtaaagtcgcc at -94.5 from the transcription start; confirmed evidence (site mutation; binding of cellular extracts; gene expression analysis; chip-seq evidence used in manual assertion). PMID 12754220, 14766919, 21272324, 23818864, 8065261
- fumB (promoter fumBp, sigma70): fumB, fumarase B
    activator, site tctgccggggTTGATTGGTGTGAGcgtatcgtgc at -114.5 from the transcription start; weak evidence (binding of cellular extracts; gene expression analysis). PMID 1957353, 2656658, 9418241
    activator, site gatgtacgggTTCTTATAAATGCActttgcgtgc at -57.5 from the transcription start; weak evidence (binding of cellular extracts; gene expression analysis). PMID 2656658, 9418241
    activator, site ccgcgatgtaCGGGTTCTTATAAAtgcactttgc at -61.5 from the transcription start; weak evidence (binding of cellular extracts; gene expression analysis). PMID 2656658, 9418241
- aspA-dcuA (promoter aspAp, sigma70): aspA, aspartate ammonia-lyase; aspX, small regulatory RNA AspX; dcuA, C4-dicarboxylate transporter DcuA
    activator, site gacacttaaaGTGATCCAGATTACggtagaaatc at -40.5 from the transcription start; strong evidence (a person inferred or reviewed a computer inference of sequence function based on similarity to a consensus sequence.; gene expression analysis; chip-seq evidence used in manual assertion). PMID 1957353, 23818864, 9852003
- purMN (promoter purMp, sigma70): purM, phosphoribosylformylglycinamide cyclo-ligase; purN, phosphoribosylglycinamide formyltransferase 1
    repressor, site attcttttcgTTGACTTTAGTCAAaatgataacg at -192.5 from the transcription start; confirmed evidence (automated inference based on similarity to consensus sequences; a person inferred or reviewed a computer inference of sequence function based on similarity to a consensus sequence.; site mutation; gene expression analysis; chip-seq evidence used in manual assertion). PMID 12754220, 22152010, 23818864
- hemA-prfA-prmC (promoter hemAp1, sigma70): hemA, glutamyl-tRNA reductase; prfA, peptide chain release factor RF1; prmC, protein-(glutamine-N5) methyltransferase
    repressor, site ctctcttttaTTGATCTTACGCATcctgtatgat at -24.5 from the transcription start; strong evidence (binding of purified proteins; gene expression analysis; chip-seq evidence used in manual assertion). PMID 8071201, 8550494, 23818864, 8577745
- cyoABCDE (promoter cyoAp, sigma70): cyoA, cytochrome bo3 subunit 2; cyoB, cytochrome bo3 subunit 1; cyoC, cytochrome bo3 subunit 3; cyoD, cytochrome bo3 subunit 4; cyoE, heme O synthase
    repressor, site ttgttaaataATTGTTTTATTTCAcattggttat at -192.5 from the transcription start; weak evidence (automated inference based on similarity to consensus sequences; gene expression analysis). PMID 12754220, 1315704, 16377617, 1957353, 21272324
- sdhCDAB-sucABCD-sdhX (promoter sdhCp, sigma70): sdhC, succinate:quinone oxidoreductase, membrane protein SdhC; sdhD, succinate:quinone oxidoreductase, membrane protein SdhD; sdhA, succinate:quinone oxidoreductase, FAD binding protein; sdhB, succinate:quinone oxidoreductase, [Fe-S] cluster binding protein; b0725; sucA, subunit of E1(0) component of 2-oxoglutarate dehydrogenase; sucB, 2-oxoglutarate dehydrogenase E2 subunit; sucC, succinyl-CoA synthetase subunit β; sucD, succinyl-CoA synthetase subunit α; sdhX, small regulatory RNA SdhX
    repressor; weak evidence (gene expression analysis). PMID 21272324, 7783618
- sucAB (promoter sucAp, sigma38): sucA, subunit of E1(0) component of 2-oxoglutarate dehydrogenase; sucB, 2-oxoglutarate dehydrogenase E2 subunit
    repressor; weak evidence (automated inference based on similarity to consensus sequences; gene expression analysis). PMID 9209026, 8892825
- fumAC (promoter fumAp, sigma70): fumA, fumarase A; fumC, fumarase C
    repressor; weak evidence (gene expression analysis). PMID 7592392
- pstS (promoter pstSp, sigma70): pstS, phosphate ABC transporter periplasmic binding protein
    activator; weak evidence (automated inference based on similarity to consensus sequences; gene expression analysis). PMID 12754220
- nrfABCDEFG (promoter nrfAp, sigma70): nrfA, cytochrome c552 nitrite reductase; nrfB, periplasmic nitrite reductase penta-heme c-type cytochrome; nrfC, putative menaquinol-cytochrome c reductase 4Fe-4S subunit; nrfD, putative menaquinol-cytochrome c reductase subunit NrfD; nrfE, putative cytochrome c-type biogenesis protein NrfE; nrfF, putative formate-dependent nitrite reductase complex subunit NrfF; nrfG, putative formate-dependent nitrite reductase complex subunit NrfG
    activator, site gcacttacaaTTGATTAAAGACAAcattcacagt at -41.5 from the transcription start; confirmed evidence (binding of purified proteins; binding of cellular extracts; gene expression analysis; chip-seq evidence used in manual assertion). PMID 15978080, 9302020, 23818864
- arcA (promoter arcAp1, sigma70): arcA, DNA-binding transcriptional dual regulator ArcA
    activator, site acaattgaacTTGATATATGTCAAcgaagcgtag at -82.5 from the transcription start; strong evidence (a person inferred or reviewed a computer inference of sequence function based on similarity to a consensus sequence.; gene expression analysis; chip-seq evidence used in manual assertion). PMID 21272324, 8022271, 23818864
- aldA (promoter aldAp, sigma70): aldA, aldehyde dehydrogenase A
    repressor, site tctctgatgaTTGATGTTAATTAAcaatgtattc at -10.5 from the transcription start; weak evidence (automated inference based on similarity to consensus sequences; gene expression analysis). PMID 16377617
- ssuEADCB (promoter ssuEp, sigma70): ssuE, NADPH-dependent FMN reductase; ssuA, aliphatic sulfonate ABC transporter periplasmic binding protein; ssuD, FMNH2-dependent alkanesulfonate monooxygenase; ssuC, aliphatic sulfonate ABC transporter membrane subunit; ssuB, aliphatic sulfonate ABC transporter ATP binding subunit
    activator; weak evidence (automated inference based on similarity to consensus sequences; gene expression analysis). PMID 12754220
- yeiL (promoter yeiLp, sigma38): yeiL, DNA-binding transcriptional activator YeiL
    repressor, site gggccgatgaTTGAATCTTAACAAcagcgtacgt at -28.5 from the transcription start; weak evidence (a person inferred or reviewed a computer inference of sequence function based on similarity to a consensus sequence.; gene expression analysis). PMID 11101674
- cydDC (promoter cydDp, sigma70): cydD, heme ABC transporter subunit CydD; cydC, heme ABC transporter subunit CydC
    activator, site atggcagcacTTGATGCGGAACGCtacctcgatg at -90.5 from the transcription start; weak evidence (a person inferred or reviewed a computer inference of sequence function based on similarity to a consensus sequence.; gene expression analysis). PMID 9335308
- rpsP-rimM-trmD-rplS (promoter rpsPp, sigma70): rpsP, 30S ribosomal subunit protein S16; rimM, ribosome maturation factor RimM; trmD, tRNA m1G37 methyltransferase; rplS, 50S ribosomal subunit protein L19
    repressor; weak evidence (gene expression analysis). PMID 12754220
- ackA (promoter ackAp, sigma32): ackA, acetate kinase
    activator; weak evidence (gene expression analysis). PMID 15988767
- rpsJ-rplCDWB-rpsS-rplV-rpsC-rplP-rpmC-rpsQ (promoter rpsJp, sigma70): rpsJ, 30S ribosomal subunit protein S10; rplC, 50S ribosomal subunit protein L3; rplD, 50S ribosomal subunit protein L4; rplW, 50S ribosomal subunit protein L23; rplB, 50S ribosomal subunit protein L2; rpsS, 30S ribosomal subunit protein S19; rplV, 50S ribosomal subunit protein L22; rpsC, 30S ribosomal subunit protein S3; rplP, 50S ribosomal subunit protein L16; rpmC, 50S ribosomal subunit protein L29; rpsQ, 30S ribosomal subunit protein S17
    activator; weak evidence (gene expression analysis). PMID 12754220
- hcp-hcr-poxB (promoter hcpp1): hcp, protein S-nitrosylase; hcr, NADH oxidoreductase; poxB, pyruvate oxidase
    activator, site gccgccaaaaTTGCGCTAAATCAAtctcccttaa at -72.5 from the transcription start; confirmed evidence (a person inferred or reviewed a computer inference of sequence function based on similarity to a consensus sequence.; binding of purified proteins; site mutation; gene expression analysis; chip-seq evidence used in manual assertion). PMID 15667305, 17449618, 23818864, 20533909
- aceEF (promoter aceEp1, sigma70): aceE, pyruvate dehydrogenase E1 component; aceF, pyruvate dehydrogenase E2 subunit
    repressor; weak evidence (gene expression analysis). PMID 15988767, 8057842
- rplT (promoter rplTp): rplT, 50S ribosomal subunit protein L20
    repressor; weak evidence (gene expression analysis). PMID 12754220
- ynfEFGH-dmsD (promoter ynfEp, sigma70): ynfE, putative selenate reductase YnfE; ynfF, putative selenate reductase YnfF; ynfG, putative oxidoreductase YnfG; ynfH, putative menaquinol dehydrogenase; dmsD, redox enzyme maturation protein DmsD
    activator, site tacccttctaTTGATATGGATTAAtaattcttaa at -40.5 from the transcription start; confirmed evidence (automated inference based on similarity to consensus sequences; binding of purified proteins; site mutation; gene expression analysis; chip-seq evidence used in manual assertion). PMID 15659690, 16377617, 19251855, 23818864
- ubiCA (promoter ubiCp, sigma70): ubiC, chorismate lyase; ubiA, 4-hydroxybenzoate octaprenyltransferase
    repressor, site atcacttaatTTGCTTTACATCTCccgtaaacac at -0.5 from the transcription start; weak evidence (a person inferred or reviewed a computer inference of sequence function based on similarity to a consensus sequence.; gene expression analysis). PMID 9315722
- uxaCA (promoter uxaCp2, sigma70): uxaC, D-glucoronate/D-galacturonate isomerase; uxaA, D-altronate dehydratase
    activator; weak evidence (automated inference based on similarity to consensus sequences; gene expression analysis). PMID 16377617
- nrdDG (promoter nrdDp, sigma70): nrdD, anaerobic ribonucleoside-triphosphate reductase; nrdG, anaerobic ribonucleoside-triphosphate reductase activating protein
    activator, site tcaaacatccTTGATGCAAAGCACtatatataga at -33.5 from the transcription start; confirmed evidence (a person inferred or reviewed a computer inference of sequence function based on similarity to a consensus sequence.; binding of purified proteins; site mutation; gene expression analysis; chip-seq evidence used in manual assertion). PMID 12923108, 18683632, 23818864
    activator, site gctttttactTTGAGCTACATCAAaaaaagctca at -64.5 from the transcription start; confirmed evidence (a person inferred or reviewed a computer inference of sequence function based on similarity to a consensus sequence.; binding of purified proteins; site mutation; gene expression analysis; chip-seq evidence used in manual assertion). PMID 12923108, 18683632, 23818864
- norVW (promoter norVp, sigma54): norV, anaerobic nitric oxide reductase flavorubredoxin; norW, NADH:flavorubredoxin reductase
    repressor, site aaactcatctTTGCCTCACTGTCAatttgactat at -140.5 from the transcription start; weak evidence (a person inferred or reviewed a computer inference of sequence function based on similarity to a consensus sequence.; gene expression analysis). PMID 12586421
- upp-uraA (promoter uppp, sigma70): upp, uracil phosphoribosyltransferase; uraA, uracil:H+ symporter UraA
    activator, site tatctcaaacCGTTATCATTTTGActaaagtcaa at -61.5 from the transcription start; strong evidence (automated inference based on similarity to consensus sequences; gene expression analysis; chip-seq evidence used in manual assertion). PMID 16377617, 23818864
- xdhABC (promoter xdhAp1): xdhA, putative xanthine dehydrogenase molybdenum-binding subunit XdhA; xdhB, putative xanthine dehydrogenase FAD-binding subunit XdhB; xdhC, putative xanthine dehydrogenase [Fe-S]-binding subunit XdhC
    activator; weak evidence (a person inferred or reviewed a computer inference of sequence function based on similarity to a consensus sequence.; gene expression analysis). PMID 12754220
- cydAB (promoter cydAp3, sigma70): cydA, cytochrome bd-I subunit 1; cydB, cytochrome bd-I subunit 2
    repressor, site tttgtaggaaTTGATATTTATCAAtgtataagtc at -85.5 from the transcription start; confirmed evidence (automated inference based on similarity to consensus sequences; binding of purified proteins; gene expression analysis; chip-seq evidence used in manual assertion). PMID 10998176, 12754220, 16140031, 8824175, 23818864
    repressor, site aagagataaaTTGTTCTCGATCAAattggctgaa at -33.5 from the transcription start; confirmed evidence (binding of purified proteins; a person inferred or reviewed a computer inference of sequence function based on similarity to a consensus sequence.; gene expression analysis; chip-seq evidence used in manual assertion). PMID 10998176, 12754220, 16140031, 23818864, 8824175, 2172211
- cydAB (promoter cydAp4, sigma70): cydA, cytochrome bd-I subunit 1; cydB, cytochrome bd-I subunit 2
    repressor, site tttgtaggaaTTGATATTTATCAAtgtataagtc at -96.5 from the transcription start; confirmed evidence (automated inference based on similarity to consensus sequences; binding of purified proteins; gene expression analysis; chip-seq evidence used in manual assertion). PMID 10998176, 12754220, 16140031, 8824175, 23818864
    repressor, site aagagataaaTTGTTCTCGATCAAattggctgaa at -44.5 from the transcription start; confirmed evidence (binding of purified proteins; a person inferred or reviewed a computer inference of sequence function based on similarity to a consensus sequence.; gene expression analysis; chip-seq evidence used in manual assertion). PMID 10998176, 12754220, 16140031, 23818864, 8824175, 2172211
- emrKY (promoter emrKp): emrK, tripartite efflux pump membrane fusion protein EmrK; emrY, tripartite efflux pump membrane subunit EmrY
    activator; weak evidence (automated inference based on similarity to consensus sequences; gene expression analysis). PMID 12754220
- gadXW (promoter gadXp, sigma38): gadX, DNA-binding transcriptional dual regulator GadX; gadW, DNA-binding transcriptional dual regulator GadW
    repressor, site aagggattatTTGCTTACTATTAAtttccctgtg at -159.5 from the transcription start; weak evidence (automated inference based on similarity to consensus sequences; gene expression analysis). PMID 16377617
- aer (promoter aerp, sigma28): aer, aerotaxis receptor
    activator, site atcgcaaattGCGATCTAAATCAAattaatcggt at -49.5 from the transcription start; strong evidence (automated inference based on similarity to consensus sequences; gene expression analysis; chip-seq evidence used in manual assertion). PMID 16377617, 23818864
- tar-tap-cheRBYZ (promoter tarp, sigma28): tar, methyl-accepting chemotaxis protein Tar; tap, methyl-accepting chemotaxis protein Tap; cheR, chemotaxis protein methyltransferase; cheB, protein-glutamate methylesterase/protein glutamine deamidase; cheY, chemotaxis protein CheY; cheZ, chemotaxis protein CheZ
    activator; weak evidence (automated inference based on similarity to consensus sequences; gene expression analysis). PMID 16377617
- dcuC (promoter dcuCp): dcuC, anaerobic C4-dicarboxylate transporter DcuC
    activator, site gctaacaccaTTGCAATTAACAAAtttgcatcaa at -115.5 from the transcription start; strong evidence (a person inferred or reviewed a computer inference of sequence function based on similarity to a consensus sequence.; gene expression analysis; chip-seq evidence used in manual assertion). PMID 10368146, 23818864
    activator, site acattattatGTGATAATTGCCAAccgctaaata at -63.5 from the transcription start; strong evidence (a person inferred or reviewed a computer inference of sequence function based on similarity to a consensus sequence.; gene expression analysis; chip-seq evidence used in manual assertion). PMID 10368146, 23818864
    activator, site aatatgcgttTTGTTATCTATGTAtaaaaacagc at -33.5 from the transcription start; strong evidence (a person inferred or reviewed a computer inference of sequence function based on similarity to a consensus sequence.; gene expression analysis; chip-seq evidence used in manual assertion). PMID 10368146, 23818864
- moaABCDE (promoter moaAp1): moaA, GTP 3',8'-cyclase; moaB, protein MoaB; moaC, cyclic pyranopterin monophosphate synthase; moaD, molybdopterin synthase sulfur carrier subunit; moaE, molybdopterin synthase catalytic subunit
    activator, site tgcctccctgATGATGTATATCAAagtaaaaccg at -39.5 from the transcription start; strong evidence (a person inferred or reviewed a computer inference of sequence function based on similarity to a consensus sequence.; gene expression analysis; chip-seq evidence used in manual assertion). PMID 11092866, 31235512, 23818864
- grcA (promoter grcAp1, sigma70): grcA, stress-induced alternate pyruvate formate-lyase subunit
    activator, site gtggtttttaTTGATTTAAATCAAagattcaagg at -40.5 from the transcription start; confirmed evidence (binding of purified proteins; site mutation; gene expression analysis; chip-seq evidence used in manual assertion). PMID 11169114, 11932447, 15988767, 9767578, 23818864
    repressor, site cccgcataagTTGATGTAAAACAAtaaaatccat at -93.5 from the transcription start; confirmed evidence (binding of purified proteins; site mutation; gene expression analysis; chip-seq evidence used in manual assertion). PMID 11169114, 11932447, 21272324, 9767578, 23818864
    repressor, site gtggtttttaTTGATTTAAATCAAagattcaagg at -40.5 from the transcription start; confirmed evidence (binding of purified proteins; site mutation; gene expression analysis; chip-seq evidence used in manual assertion). PMID 11169114, 11932447, 15988767, 9767578, 23818864
- fes-ybdZ-entF-fepE (promoter fesp, sigma70): fes, ferric enterobactin esterase; ybdZ, enterobactin biosynthesis protein YbdZ; entF, apo-serine activating enzyme; fepE, polysaccharide co-polymerase family protein FepE
    activator, site aactgtcgggCATGGTCGTCATCAacacgacgca at -143.5 from the transcription start; strong evidence (automated inference based on similarity to consensus sequences; gene expression analysis; chip-seq evidence used in manual assertion). PMID 16377617, 23818864
- pitA (promoter pitAp): pitA, metal phosphate:H+ symporter PitA
    activator; weak evidence (automated inference based on similarity to consensus sequences; gene expression analysis). PMID 16377617
- pepT (promoter pepTp): pepT, peptidase T
    activator; weak evidence (automated inference based on similarity to consensus sequences; gene expression analysis). PMID 16377617
- yecR (promoter yecRp): yecR, lipoprotein YecR
    activator; weak evidence (automated inference based on similarity to consensus sequences; gene expression analysis). PMID 16377617
- bcsBZ (promoter bcsBp, sigma70): bcsB, cellulose synthase periplasmic subunit; bcsZ, endo-1,4-D-glucanase
    activator; weak evidence (automated inference based on similarity to consensus sequences; gene expression analysis). PMID 12754220
- acrEF (promoter acrEp, sigma70): acrE, multidrug efflux pump membrane fusion lipoprotein AcrE; acrF, multidrug efflux pump RND permease AcrF
    activator; weak evidence (automated inference based on similarity to consensus sequences; gene expression analysis). PMID 12754220
- dcuSR (promoter dcuSp, sigma70): dcuS, sensor histidine kinase DcuS; dcuR, DNA-binding transcriptional activator DcuR
    activator; weak evidence (automated inference based on similarity to consensus sequences; gene expression analysis). PMID 12754220
- feoABC (promoter feoAp, sigma70): feoA, Fe(2+) transport protein A; feoB, Fe2+ transporter FeoB; feoC, Fe(2+) transport protein FeoC
    activator, site gctgcgatatAACCTTGAGCCACATCAACATTgagtcagatt at -90.5 from the transcription start; strong evidence (a person inferred or reviewed a computer inference of sequence function based on similarity to a consensus sequence.; gene expression analysis; chip-seq evidence used in manual assertion). PMID 8407793, 23818864
- ygbA (promoter ygbAp): ygbA, protein YgbA
    repressor; weak evidence (automated inference based on similarity to consensus sequences; gene expression analysis). PMID 16377617
- ysgA (promoter ysgAp, sigma70): ysgA, putative dienelactone hydrolase
    repressor; weak evidence (automated inference based on similarity to consensus sequences; gene expression analysis). PMID 16377617
- nfeR (promoter nfeRp): nfeR, DNA-binding transcriptional repressor NfeR
    activator; weak evidence (automated inference based on similarity to consensus sequences; gene expression analysis). PMID 16377617
- ychO (promoter ychOp, sigma70): ychO, putative invasin YchO
    repressor; weak evidence (automated inference based on similarity to consensus sequences; gene expression analysis). PMID 16377617
- ompX (promoter ompXp2): ompX, outer membrane protein X
    repressor; weak evidence (automated inference based on similarity to consensus sequences; gene expression analysis). PMID 16377617
- ytfE (promoter ytfEp): ytfE, [Fe-S] cluster repair protein YtfE
    repressor; weak evidence (gene expression analysis). PMID 16553864
- ydhYVWXUT (promoter ydhYp, sigma38): ydhY, putative 4Fe-4S ferredoxin-like protein YdhY; ydhV, putative oxidoreductase YdhV; ydhW, uncharacterized protein YdhW; ydhX, putative 4Fe-4S ferredoxin-like protein YdhX; ydhU, putative cytochrome YdhU; ydhT, uncharacterized protein YdhT
    activator, site gtaattttaaTTGATAACGATCAAtgttaagggc at -42.5 from the transcription start; confirmed evidence (a person inferred or reviewed a computer inference of sequence function based on similarity to a consensus sequence.; binding of purified proteins; site mutation; gene expression analysis; chip-seq evidence used in manual assertion). PMID 15659690, 18227264, 23818864

Regulon: FNR regulon
FNR is the primary transcriptional regulator that mediates the transition from aerobic to anaerobic growth through the regulation of hundreds of genes. Generally, this protein activates genes involved in anaerobic metabolism and represses genes involved in aerobic metabolism . FNR also regulates the transcription of many genes with other functions, such as acid resistance, chemotaxis, cell structure, and molecular biosynthesis, among others . The cellular concentration of FNR is similar under both anaerobic and aerobic growth , but its activity is regulated directly by oxygen. A binding signature from FNR was observed only in low oxygen conditions . Under anaerobiosis, FNR acquires a [4Fe-4S] cluster that causes a conformational change and dimerization of the protein that causes it to become activated .
Encoded by: fnr
Also called: OssA; NirR; NirA; OxrA; Fnr
Active forms: DNA-binding transcriptional dual regulator FNR
